Drug: Medazepam (JP18/INN)
KEGG drug D01292
Also called: Pamnace (TN)

[Properties]
- Formula: C16H15ClN2
- Exact mass: 270.0924
- Mol weight: 270.75

[Efficacy]
- Antianxiety

[Pathways of the targets]
- Neuroactive ligand-receptor interaction (hsa04080)
- GABAergic synapse (hsa04727)

[Class]
- Neuropsychiatric agent
- DG01567  GABA-A receptor agonist
- DG01914  Anxiolytics, benzodiazepine derivatives

[Classification]
- Anatomical Therapeutic Chemical (ATC) classification > N NERVOUS SYSTEM > N05 PSYCHOLEPTICS > N05B ANXIOLYTICS > N05BA Benzodiazepine derivatives > N05BA03 Medazepam
- Therapeutic category of drugs in Japan > 1  Agents affecting nervous system and sensory organs > 11  Agents affecting central nervous system > 112  Hypnotics and sedatives, anxiolytics > 1124  Benzodiazepins
- Drug groups > Neuropsychiatric agent > DG01567  GABA-A receptor agonist > DG00909  Medazepam
- Drug groups > Neuropsychiatric agent > DG01914  Anxiolytics, benzodiazepine derivatives > DG00909  Medazepam
- Target-based classification of drugs > Ion channels > Ligand-gated ion channels > GABA (ionotropic) > GABR
- Drugs listed in the Japanese Pharmacopoeia > Chemicals
- Narcotics and psychotropics in Japan [br08308.html] > Psychotropics by Cabinet order Article 3 (78 substances)

[Comment]
- Benzodiazepine derivative
- Therapeutic category: 1124
- ATC code: N05BA03
- Chemical structure group: DG00909
- Product (DG00909): D01292<JP>

[Cross-references]
- CAS: 2898-12-6
- PubChem: 7848355
- LigandBox: D01292
- NIKKAJI: J2.167I
